Organism: Variovorax paradoxus (strain EPS)

Member: Probable peptidoglycan glycosyltransferase FtsW, gene ftsW (Varpa_0978), UniProt E6UUM7, EC 2.4.99.28
  [GlcNAc-(1->4)-Mur2Ac(oyl-L-Ala-gamma-D-Glu-L-Lys-D-Ala-D-Ala)](n)-di-trans,octa-cis-undecaprenyl diphosphate + beta-D-GlcNAc-(1->4)-Mur2Ac(oyl-L-Ala-gamma-D-Glu-L-Lys-D-Ala-D-Ala)-di-trans,octa-cis-undecaprenyl diphosphate = [GlcNAc-(1->4)-Mur2Ac(oyl-L-Ala-gamma-D-Glu-L-Lys-D-Ala-D-Ala)](n+1)-di-trans,octa-cis-undecaprenyl diphosphate + di-trans,octa-cis-undecaprenyl diphosphate + H(+) [RHEA:23708]
  Location: Cell inner membrane; Multi-pass membrane protein
  Function: Peptidoglycan polymerase that is essential for cell division.
  Evidence for the pathway: by sequence model

Pathway: peptidoglycan biosynthesis (cell wall biogenesis) in Variovorax paradoxus (strain EPS).
